Induction, Doublesex1 gene leads to Induction, Male reproductive tract
Key event relationship 1262, AOP-Wiki
Upstream event: Induction, Doublesex1 gene
Downstream event: Induction, Male reproductive tract

Part of:
- Juvenile hormone receptor agonism leading to male offspring induction associated population decline (AOP 201)